A biochemical reaction

Equation
4-Trimethylammoniobutanoyl-CoA + Electron-transferring flavoprotein <=> (E)-4-(Trimethylammonio)but-2-enoyl-CoA + Reduced electron-transferring flavoprotein

Compounds
Electron-transferring flavoprotein (C04253)
Reduced electron-transferring flavoprotein (C04570)
(E)-4-(Trimethylammonio)but-2-enoyl-CoA (C20748, C28H48N8O17P3S)
4-Trimethylammoniobutanoyl-CoA (C20749, C28H50N8O17P3S)

Substrate-product pairs
(E)-4-(Trimethylammonio)but-2-enoyl-CoA / 4-Trimethylammoniobutanoyl-CoA (RC00052)

This reaction is gamma-butyrobetainyl-CoA:electron-transfer flavoprotein 2,3-oxidoreductase.
KEGG reaction R11600

Enzymes
crotonobetainyl-CoA reductase (EC 1.3.8.13)
